Agarwood (Non-JPS)
KEGG drug D10234
Also called: Powdered agarwood (Non-JPS); Aquilariae resinatum lignum

Properties
* Source: Aquilaria agallocha, Aquilaria crassna, Aquilaria malaccensis, Aquilaria sinensis, Aquilaria filaria
* Component: Essential oil, Benzylacetone, p-Methoxybenzylacetone, Hydrocinnamic acid, p-Methoxycinnamic acid, Agarospirol, Agarol, Agarofurans, Agarotetrol

Classification
* Classification of Japanese OTC drugs > Agents for nervous and sensory systems > 07 Tranquilizers for children
* Risk category of Japanese OTC drugs > Second-class OTC drugs > Crude drugs > Agarwood
* Risk category of Japanese OTC drugs > Third-class OTC drugs > Crude drugs > Agarwood
* Traditional Chinese Medicine in Japan > Crude drugs > Drugs for Qi > Drugs for regulating Qi
* Crude drugs > Dicot plants: rosids > Thymelaeaceae (mezereum family)
* Drugs listed in the Japanese Pharmacopoeia > Crude drugs (non-JPS)

Comment
* Thymelaeaceae (daphne family) Aquilaria agallocha, Aquilaria crassna, Aquilaria malaccensis, Aquilaria sinensis, Aquilaria filaria duramen deposited black resin; Standards for non-pharmacopoeial crude drugs

Cross-references
* PubChem: 163312265
* » Japanese version   » Back
